STK4-DT (Homo sapiens): relations recorded in Comparative Toxicogenomics Database
This database curates links between chemicals and genes. Its gene-to-gene pairs are inferred by rule, often only because both genes are linked to the same chemical, so the cited papers may not show a direct effect.

STK4-DT has its state changed by AQP7 [PMID 11972053, 32406909]; AQP9 [PMID 11972053, 19341753, 32406909]; AS3MT [PMID 28537708, 32406909]; CTSL [PMID 23968587, 32406909]; GSTO1 [PMID 16930657, 32406909]; PNP [PMID 12928150, 19248796, 32406909]; SLCO1B1 [PMID 16479312, 32406909].
STK4-DT is affected by S-(1,2-dichlorovinyl)-L-cysteine [PMID 35811015]; arsenite(3-) [PMID 32406909].
STK4-DT is in a complex with G3BP1.